V-ATPase, brain-specific
Organism: Rattus norvegicus
Source: CORUM 5.0

Subunits:
- Atp6ap1
- Atp6ap2
- Atp6v0a1
- Atp6v0a4
- Atp6v0c
- Atp6v0d1
- Atp6v0e2
- Atp6v1b2
- Atp6v1c1
- Atp6v1d
- Atp6v1e1
- Atp6v1f
- Atp6v1g2
- Rnasek